Pathway: phylloquinone biosynthesis
Organism: Synechococcus sp. (strain CC9311)

Class: Cofactor biosynthesis

Member: 2-succinyl-5-enolpyruvyl-6-hydroxy-3-cyclohexene-1-carboxylate synthase, gene menD (sync_1526), UniProt Q0I9Z1, EC 2.2.1.9
  isochorismate + 2-oxoglutarate + H(+) = 5-enolpyruvoyl-6-hydroxy-2-succinyl-cyclohex-3-ene-1-carboxylate + CO2 [RHEA:25593]
  Cofactors: Mg(2+), Mn(2+), thiamine diphosphate
  Function: Catalyzes the thiamine diphosphate-dependent decarboxylation of 2-oxoglutarate and the subsequent addition of the resulting succinic semialdehyde-thiamine pyrophosphate anion to isochorismate to yield 2-succinyl-5-enolpyruvyl-6-hydroxy-3-cyclohexene-1-carboxylate (SEPHCHC).
  Evidence for the pathway: by sequence model
Member: 1,4-dihydroxy-2-naphthoyl-CoA hydrolase, gene sync_2650, UniProt Q0I6T4, EC 3.1.2.28
  1,4-dihydroxy-2-naphthoyl-CoA + H2O = 1,4-dihydroxy-2-naphthoate + CoA + H(+) [RHEA:26309]
  Evidence for the pathway: by sequence model
